MNXR166063: alpha-glucuronidase

Reaction: D-glucuronate (MNXM1105765) + an alcohol = an alpha-D-glucuronoside (MNXM740661) + H2O (WATER)
Not balanced or not checked.
EC numbers: 3.2.1.139 (alpha-glucuronidase)

The same reaction in each source database:
- Rhea 20005: an alpha-D-glucuronoside + H2O = D-glucuronate + an alcohol
